Pathway: nitrate reduction (assimilation)
Organism: Shewanella putrefaciens (strain CN-32 / ATCC BAA-453)

Class: Nitrogen metabolism

Member: Cytochrome c-552, gene nrfA (Sputcn32_0685), UniProt A4Y382, EC 1.7.2.2
  6 Fe(III)-[cytochrome c] + NH4(+) + 2 H2O = 6 Fe(II)-[cytochrome c] + nitrite + 8 H(+) [RHEA:13089]
  Cofactors: Ca(2+), heme c
  Location: Periplasm
  Function: Catalyzes the reduction of nitrite to ammonia, consuming six electrons in the process.
  Evidence for the pathway: by sequence model
